Illustration depicts a schematic model delineating the operational mechanisms of MKRN2 in clear cell renal cell carcinoma (ccRCC)
E3 ligase MKRN2 destabilizes PPP2CA proteins to inactivate canonical Wnt pathway and mitigates tumorigenesis of clear cell renal cell carcinoma. Tiexi Yu, et al. Int J Biol Sci. 2025;21(12). PMC12435490, F9

The illustration depicts a schematic model delineating the operational mechanisms of MKRN2 in clear cell renal cell carcinoma (ccRCC). To summarize, our investigation discerned that MKRN2, acting as a tumor suppressor, undergoes downregulation in ccRCC, a process facilitated by promoter hypermethylation. MKRN2 precisely targets PPP2CA at the K41 residue, instigating a sequence of events involving polyubiquitination and eventual degradation. Consequently, this molecular process impedes the dephosphorylation of the N-terminal segment of β-Catenin, thereby inhibiting the activation of the Wnt signaling pathway

Candidate Homo sapiens genes, from OCR of the figure and alias matching: MKRN2, PPP2CA, CTNNB1, AXIN2, MMP2, MMP9, BCL2
